palatinase
EC 3.2.1.219
Class: Hydrolases > Glycosylases > Glycosidases, i.e. enzymes that hydrolyse O- and S-glycosyl compounds
Systematic name: palatinose alpha-1,6-glucohydrolase
Also called: palQ (gene name)

Reaction
- palatinose + H2O = alpha-D-glucopyranose + D-fructofuranose

Reactions in KEGG
- Palatinose + H2O <=> alpha-D-Glucose + D-Fructose (R13126)

Substrates
- palatinose; H2O

Products
- alpha-D-glucopyranose; D-fructofuranose

Comment
- The enzyme, characterized from the bacterium Erwinia rhapontici, is specific for palatinose.

Orthologs
- palatinase (palQ, K26289)

History
- EC 3.2.1.219 created 2022

References
- Bornke F et al. Cloning and characterization of the gene cluster for palatinose metabolism from the phytopathogenic bacterium Erwinia rhapontici. J Bacteriol 183:2425-30 (2001) PMID:11274100
